A KEGG ortholog group

Reactions catalysed:
O-Phospho-L-serine + Thiocarboxy-[sulfur-carrier protein] <=> [Sulfur-carrier protein]-Gly-NH-CH2-C(O)-S-L-cysteine + Orthophosphate (R10610)

Pathways:
Sulfur relay system (map04122)

Functional classification:
Enzymes > 2. Transferases > 2.5  Transferring alkyl or aryl groups, other than methyl groups > 2.5.1  Transferring alkyl or aryl groups, other than methyl groups (only sub-subclass identified to date) > 2.5.1.113  this ortholog

The ortholog described above: [CysO sulfur-carrier protein]-thiocarboxylate-dependent cysteine synthase
KEGG ortholog K21148
Symbol: cysM
EC: 2.5.1.113

Genes in model organisms:
Mycobacterium tuberculosis H37Rv: cysM

Cross-references:
COG: COG0031

References:
O'Leary SE et al. O-phospho-L-serine and the thiocarboxylated sulfur carrier protein CysO-COSH are substrates for CysM, a cysteine synthase from Mycobacterium tuberculosis. Biochemistry 47:11606-15 (2008) doi:10.1021/bi8013664
